An enzyme class
Reactions measured:
- H2O + 1-Carboxybiuret <-> NH3 + Urea-1,3-dicarboxylate
- H2O + 1-Nitrobiuret <-> NH3 + 1-Carboxynitrourea
- H2O + 1-Carboxymalonamide <-> NH3 + 1-Carboxymalonamate
- H2O + Succinamate <-> NH3 + Succinate

EC 3.5.1.131, 1-carboxybiuret hydrolase (SABIO-RK enzyme)
Class: Hydrolases > Acting on carbon-nitrogen bonds, other than peptide bonds > In linear amides